Olfr1220 (MGI:MGI:3031054)
Organism: Mus musculus
Type: Gene Ontology causal activity model

Annotated activities:
- Or4c115 acts causally upstream of or within G protein-coupled receptor signaling pathway [sequence alignment: PMID 14611657]
- Or4c115 acts causally upstream of or within sensory perception of smell [sequence alignment: PMID 14611657]
- Or4c115 has olfactory receptor activity [sequence alignment: PMID 14611657]
Other statements:
- Or4c115 (located in membrane) [sequence alignment: PMID 14611657]